MNXR185981: reaction in the MetaNetX namespace

Reaction: L-alanine + ATP + jasmonate = diphosphate + H(+) + AMP + (+)-7-epi-jasmonoyl-L-alanine
Mass and charge balanced.
Compounds:
- L-alanine (MNXM1105732; chebi:57972), C3H7NO2, charge 0, SMILES C[C@H]([NH3+])C(=O)[O-]
- ATP (MNXM3; chebi:30616), C10H12N5O13P3, charge -4, SMILES NC1=NC=NC2=C1N=CN2[C@@H]1O[C@H](COP(=O)([O-])OP(=O)([O-])OP(=O)([O-])[O-])[C@@H](O)[C@H]1O
- jasmonate (MNXM733252; chebi:58431), C12H17O3, charge -1, SMILES CC/C=C\C[C@H]1C(=O)CC[C@@H]1CC(=O)[O-]
- diphosphate (MNXM11; chebi:33019), HO7P2, charge -3, SMILES [H]OP(=O)([O-])OP(=O)([O-])[O-]
- H(+) (MNXM1; mnx:PROTON), H, charge 1, SMILES [H+]
- AMP (MNXM728294; chebi:456215), C10H12N5O7P, charge -2, SMILES NC1=NC=NC2=C1N=CN2[C@@H]1O[C@H](COP(=O)([O-])[O-])[C@@H](O)[C@H]1O
- (+)-7-epi-jasmonoyl-L-alanine (MNXM818385; metacycM:CPD-19806), C15H22NO4, charge -1, SMILES CC/C=C\C[C@@H]1C(=O)CC[C@@H]1CC(=O)N[C@@H](C)C(=O)[O-]

The same reaction in each source database:
- ModelSEED rxn44882: ATP + L-Alanine + Jasmonate = PPi + AMP + 2 H+ + (+)-7-epi-jasmonoyl-L-alanine
